12-epi-fischerindole biosynthesis (MetaCyc pathway; reactions matched in BKMS-react)

1. (2S)-3-(1H-indol-3-yl)-2-isocyanopropanoate + 2-oxoglutarate + O2 = 3-[(Z)-2-isocyanoethenyl]-1H-indole + succinate + 2 CO2 + H2O
   enzyme: 3-[(Z)-2-isocyanoethenyl]-1H-indole synthase (EC 1.14.20.11)
   note: natural substrates
   ids: MetaCyc RXN-19268; BRENDA BR52405
2. 12-epi-fischerindole U + 2-oxoglutarate + O2 + chloride = 12-epi-fischerindole G + succinate + CO2 + H2O
   enzyme: hapalindole-type alkaloid chlorinase (EC 1.14.20.14)
   note: natural substrates
   ids: MetaCyc RXN-19283; BRENDA BR52472
3. geranyl diphosphate + 3-[(Z)-2-isocyanoethenyl]-1H-indole = 3-geranyl-3-[(Z)-2-isocyanoethenyl]-1H-indole + diphosphate
   enzyme: 3-geranyl-3-[(Z)-2-isocyanoethenyl]indole synthase (EC 2.5.1.146)
   note: natural substrates
   ids: MetaCyc RXN-19272; BRENDA BR52418
4. L-tryptophan + D-ribulose 5-phosphate = (2S)-3-(1H-indol-3-yl)-2-isocyanopropanoate + hydroxyacetone + formaldehyde + phosphate + H2O
   enzyme: L-tryptophan isonitrile synthase (EC 4.1.99.25)
   note: natural substrates
   ids: MetaCyc RXN-19264; BRENDA BR52464
5. 3-geranyl-3-[(Z)-2-isocyanoethenyl]-1H-indole = 12-epi-fischerindole U
   enzyme: 12-epi-fischerindole U synthase (EC 5.5.1.33)
   note: natural substrates
   ids: MetaCyc RXN-19282; BRENDA BR52376
Gene names in square brackets are Swiss-Prot proteins with that EC number.